Stilbene, coumarine and lignin synthesis in Homo sapiens
Subsystem of Recon 2, a genome-scale metabolic model of Homo sapiens, version 2.04. It holds 2 reactions and 2 genes.

reaction | equation | compartment | EC | gene rule | PMID
beta-D-Glucosyl-2-coumarinate glucohydrolase | H2O + cis-beta-D-Glucosyl-2-hydroxycinnamate → H+ + cis-2-coumarate + D-glucose | cytosol | 3.2.1.21 | GBA3 | 6796580
4-Coumarate:oxygen oxidoreductase | O2 + 2 trans-4-coumarate → 2 trans-caffeate | cytosol | 1.14.18.1 | TYR | -